Pathway figure: PE:PC ratio in liver disease
Paper: Phosphatidylethanolamine Metabolism in Health and Disease. Elizabeth Calzada, et al. Int Rev Cell Mol Biol. ;321:29-88. PMC4778737, F6

Caption: PE:PC ratio in liver disease. (A) MDR2 is a PC-specific flippase that mediates the secretion of PC into bile. (B) Depletion of PC levels by ablating its synthesis via the PEMT pathway leads to an increase in the PE:PC ratio in hepatocyte membranes due to both a decrease in its synthesis as well as continued secretion by MDR2. A decrease in the levels of PC relative to PE results in leaky hepatocyte membranes causing cell lysis and subsequent tissue damage. (C) CDP-ethanolamine pathway in hepatocytes. (D) Upon deletion of CTP:phosphoethanolamine cytidylyltransferase in the CDP-ethanolamine pathway, the DAG that is normally used to generate CDP-ethanolamine accumulates and is instead consumed to form triglyceride (TG). Increased accumulation of triglycerides leads to the development of steatosis. EK, ethanolamine kinase.
